Iron-sulfur cluster biosynthesis in Escherichia coli O6:H1 (strain CFT073 / ATCC 700928 / UPEC)

Class: Cofactor biosynthesis

Member: Cysteine desulfurase IscS, gene iscS (c3056), UniProt P0A6B8, EC 2.8.1.7
  (sulfur carrier)-H + L-cysteine = (sulfur carrier)-SH + L-alanine [RHEA:43892]
  Cofactors: pyridoxal 5'-phosphate
  Location: Cytoplasm
  Evidence for the pathway: by sequence model
Member: Cysteine desulfuration protein SufE, gene sufE (c2074), UniProt Q8FH55
  Location: Cytoplasm
  Function: Participates in cysteine desulfuration mediated by SufS. Cysteine desulfuration mobilizes sulfur from L-cysteine to yield L-alanine and constitutes an essential step in sulfur metabolism for biosynthesis of a variety of sulfur-containing biomolecules. Functions as a sulfur acceptor for SufS, by mediating the direct transfer of the sulfur atom from the S-sulfanylcysteine of SufS, an intermediate product of cysteine desulfuration process.
  Evidence for the pathway: by sequence model
Member: Cysteine desulfurase, gene sufS (c2075), UniProt Q8FH54, EC 2.8.1.7, 4.4.1.16
  (sulfur carrier)-H + L-cysteine = (sulfur carrier)-SH + L-alanine [RHEA:43892]
  L-selenocysteine + AH2 = hydrogenselenide + L-alanine + A + H(+) [RHEA:11632]
  Cofactors: pyridoxal 5'-phosphate
  Location: Cytoplasm
  Function: Cysteine desulfurases mobilize the sulfur from L-cysteine to yield L-alanine, an essential step in sulfur metabolism for biosynthesis of a variety of sulfur-containing biomolecules. Component of the suf operon, which is activated and required under specific conditions such as oxidative stress and iron limitation. Acts as a potent selenocysteine lyase in vitro, that mobilizes selenium from L-selenocysteine. Selenocysteine lyase activity is however unsure in vivo.
  Evidence for the pathway: by sequence model
